Cellular processes altered by colonization by a heterologous symbiont: (A) oxidative stress response; (B) molecular signaling pathways; (C) sugar storage, transport, and signaling; and (D) lipid and protein metabolism and transport
Optimal nutrient exchange and immune responses operate in partner specificity in the cnidarian-dinoflagellate symbiosis. Jennifer L. Matthews, et al. Proc Natl Acad Sci U S A. 2017 Dec 12;114(50):13194-13199. PMC5740609, F2

Cellular processes altered by colonization by a heterologous symbiont: (A) oxidative stress response; (B) molecular signaling pathways; (C) sugar storage, transport, and signaling; and (D) lipid and protein metabolism and transport. Type color indicates up-regulated (red) and down-regulated (blue) expression in the heterologous S. trenchii-colonized host tissues. Entities in black type were not measured in this study. Arrow thickness indicates direction of pathway activity, and dashed lines indicate putative activity. Only genes and metabolites likely involved in the symbiosis are shown. Italic type represents genes, and roman type represents metabolites. Data are from , , and .

Automatic matches of the figure's words to Homo sapiens gene names (unchecked): ABCD2, ABCD4, ACSL1, ACSL4, DAGLA, DGAT1, GSS, GCLC, GRM7, SMO, TACR2, GPR161, GBE1, MALT1, NAGS, SLC16A10
